ralgapa1 (ZFIN:ZDB-GENE-080806-1)
GO-CAM causal activity model. Organism: Danio rerio.

Annotated activities:
- ralgapa1 acts causally upstream of or within brain development [mutant phenotype: PMID 19733229]